MNXR133872: adenylate kinase

Reaction: 7-Deazaadenosine 5'-diphosphate + ADP = ATP + TuMP
Not balanced or not checked.
EC numbers: 2.7.4.3 (adenylate kinase)

The same reaction in each source database:
- SABIO-RK 9644: ATP + 7-Deazaadenosine 5'-monophosphate = ADP + 7-Deazaadenosine 5'-diphosphate
